MNXR203225: reaction in the MetaNetX namespace

Reaction: CMP + a neolactoside VI(3)-alpha-NeuNAc-nLc6Cer + H(+) = CMP-N-acetyl-beta-neuraminate + a neolactoside nLc6Cer
Mass and charge balanced.

The same reaction in each source database:
- Rhea 80755: a neolactoside nLc6Cer + CMP-N-acetyl-beta-neuraminate = a neolactoside VI(3)-alpha-NeuNAc-nLc6Cer + CMP + H(+)
